ModelSEED model template for Gram-negative bacteria, version 7. Each reaction is followed by the functional roles that bring it into a model.

NADH + O2 + 3 H+ + Anthranilate => NAD + CO2 + NH3 + Catechol (rxn00594; conditional)
NADPH + O2 + 3 H+ + Anthranilate => NADP + CO2 + NH3 + Catechol (rxn00595; conditional)
NADPH + O2 + 2 H+ + Anthranilate => NADP + NH3 + 2,3-Dihydroxybenzoate (rxn00722; conditional)
H+ + 2,3-Dihydroxybenzoate => CO2 + Catechol (rxn00592; conditional)
ATP + CoA + Anthranilate => PPi + AMP + Anthranilyl-CoA (rxn00723; conditional)
  requires: PQS biosynthesis protein PqsA, anthranilate-CoA ligase (EC 6.2.1.32)
2 NADH + O2 + 2 H+ + Anthranilyl-CoA => H2O + 2 NAD + 2-Amino-5-oxo-cyclohex-1-enecarboxy-CoA (rxn02808; conditional)
2 H2O + 2-Amino-5-oxo-cyclohex-1-enecarboxy-CoA => CoA + CO2 + NH3 + 1,4-Cyclohexanedione (rxn03835; gapfilling)
H2O + Benzoyl phosphate => Phosphate + 2 H+ + Benzoate (rxn01034; conditional)
NADPH + O2 + H+ + Benzoate => H2O + NADP + 4-Hydroxybenzoate (rxn00959; conditional)
H+ + 4-Hydroxybenzoate <=> CO2 + Phenol (rxn00921; conditional)
NADPH + O2 + H+ + Phenol => H2O + NADP + Catechol (rxn00586; conditional)
NADH + O2 + 2 H+ + ABEE => H2O + NAD + CO2 + p-Aminophenol (rxn01863; conditional)
NADPH + O2 + 2 H+ + ABEE => H2O + NADP + CO2 + p-Aminophenol (rxn01864; conditional)
H+ + 4-Hydroxybenzoylformate => CO2 + p-Hydroxybenzaldehyde (rxn01933; conditional)
O2 + Vanillyl alcohol => H2O2 + Vanillin (rxn02065; conditional)
H2O + NAD + Vanillin <=> NADH + 2 H+ + Vanillate (rxn03969; conditional)
  requires: Vanillin dehydrogenase (Hydroxybenzaldehyde dehydrogenase) (EC 1.2.1.28) AND Probable VANILLIN dehydrogenase oxidoreductase protein (EC 1.-.-.-)
NADH + O2 + H+ + Vanillate => H2O + NAD + Formaldehyde + Protocatechuate (rxn03586; conditional)
  requires: Vanillate O-demethylase oxygenase subunit (EC 1.14.13.82)
O2 + Protocatechuate => H+ + 4-Carboxy-2-hydroxymuconate semialdehyde (rxn01193; conditional)
2-Hydroxy-2-hydropyrone-4,6-dicarboxylate <=> 4-Carboxy-2-hydroxymuconate semialdehyde (rxn03097; conditional)
NAD + 2-Hydroxy-2-hydropyrone-4,6-dicarboxylate <=> NADH + H+ + 2-Pyrone-4,6-dicarboxylate (rxn02981; conditional)
H2O + 2-Pyrone-4,6-dicarboxylate <=> H+ + 4-Carboxy-2-hydroxyhexa-2,4-dienedioate (rxn02980; conditional)
H2O + 4-Nitrophenyl phosphate => Phosphate + PNP (rxn02166; conditional)
  requires: Alkaline phosphatase (EC 3.1.3.1) OR 4-nitrophenylphosphatase (EC 3.1.3.41)
NADH + O2 + PNP => H2O + NAD + 4-Nitrocatechol (rxn02165; conditional)
H+ + Gallate => CO2 + Pyrogallol (rxn02324; conditional)
Pyrogallol <=> Phloroglucinol (rxn02992; conditional)
(S)-Mandelate <=> (R)-Mandelate (rxn02688; conditional)
O2 + Tetrahydrobiopterin + (S)-Mandelate => H2O + Dihydrobiopterin + (S)-4-Hydroxymandelate (rxn02690; conditional)
O2 + H+ + (S)-4-Hydroxymandelate => CO2 + H2O2 + p-Hydroxybenzaldehyde (rxn01934; conditional)
O2 + 3-O-Methylgallate => H+ + Methanol + 2-Pyrone-4,6-dicarboxylate (rxn02983; conditional)
O2 + 4-Sulfocatechol => 2 H+ + 3-Sulfomuconate (rxn03590; gapfilling)
H+ + 3-Sulfomuconate <=> 4-Sulfolactone (rxn03695; conditional)
H2O + 4-Sulfolactone <=> H+ + Sulfite + Maleylacetate (rxn03720; gapfilling)
NADP + Dihydrophloroglucinol <=> NADPH + H+ + Phloroglucinol (rxn03619; conditional)
o-Aminophenol <=> N-Hydroxyarylamine (rxn03684; conditional)
NADH + 2 H+ + Hydroxybenzoquinone <=> NAD + Hydroxyquinol (rxn03699; conditional)
NADPH + H+ + Nitrobenzol <=> H2O + NADP + Nitrosobenzene (rxn03701; conditional)
NADPH + H+ + Nitrosobenzene <=> NADP + N-Hydroxyarylamine (rxn03700; conditional)
O2 + o-Aminophenol => 2-Aminomuconate semialdehyde (rxn03705; gapfilling)
H2O + DNTP <=> H+ + PNP + DETP (rxn03721; conditional)
NADPH + O2 + PNP => H2O + NADP + Nitrite + Chinone (rxn03571; conditional)
NADPH + H+ + Chinone <=> NADP + Quinol (rxn03558; conditional)
NADPH + O2 + H+ + Quinol => H2O + NADP + Hydroxyquinol (rxn04666; conditional)
H2O + Aminoparathion <=> H+ + p-Aminophenol + DETP (rxn03781; gapfilling)
H2O + DETP <=> H+ + H2S + Diethylphosphoric acid (rxn03782; gapfilling)
H2O + Paraoxon <=> H+ + PNP + Diethylphosphoric acid (rxn03837; conditional)
2 H2O + Cyanobenzene <=> NH3 + Benzoate (rxn03870; conditional)
ATP + CoA + Benzoate => PPi + AMP + H+ + Benzoyl-CoA (rxn01035; conditional)
H2O + Cyanobenzene <=> Benzamide (rxn03875; conditional)
H2O + Benzamide => NH3 + Benzoate (rxn03869; conditional)
  requires: Aliphatic amidase amiE (EC 3.5.1.4)
H2O + (R)-Mandelamide <=> NH3 + (R)-Mandelate (rxn04033; conditional)
3-Hydroxyaminophenol <=> Aminohydroquinone (rxn04795; conditional)
FMN + H+ + (S)-Mandelate <=> FMNH2 + Benzoylformate (rxn07479; conditional)
H+ + Benzoylformate => CO2 + Benzaldehyde (rxn01294; conditional)
2 NADPH + 2 H+ + o-Nitrobenzoate <=> H2O + 2 NADP + o-Hydroxylaminobenzoate (rxn07541; conditional)
o-Hydroxylaminobenzoate <=> 3-Hydroxyanthranilate (rxn07544; conditional)
ATP + CoA + H+ + Cyclopropanecarboxylate => ADP + Phosphate + Cyclopropanecarboxyl-CoA (rxn07619; conditional)
H2O + Dihydrophloroglucinol <=> H+ + 3-Hydroxy-5-oxohexanoate (rxn07622; conditional)
Acetyl-CoA + H+ + 3-Hydroxy-5-oxohexanoate <=> Acetate + 3-Hydroxy-5-oxohexanoyl-CoA (rxn07623; conditional)
CoA + 3-Hydroxy-5-oxohexanoyl-CoA <=> Acetyl-CoA + H+ + (S)-3-Hydroxybutyryl-CoA (rxn07624; conditional)
(S)-3-Hydroxybutyryl-CoA => H2O + Crotonyl-CoA (rxn02167; conditional)
  requires: Enoyl-CoA hydratase (EC 4.2.1.17) OR Enoyl-CoA hydratase (EC 4.2.1.17) => degradation of branched-chain amino acids and alpha-keto acids OR enoyl-CoA hydratase
Cyclopropanecarboxyl-CoA <=> H+ + Crotonyl-CoA (rxn07620; conditional)
NADPH + O2 + H+ + Thiobenzamide => H2O + NADP + Thiobenzamide S-oxide (rxn07627; conditional)
NADPH + O2 + H+ + Thiobenzamide S-oxide => H2O + NADP + Thiobenzamide S,S-dioxide (rxn07628; conditional)
ATP + CoA + 4-Hydroxybenzoate => PPi + AMP + 4-Hydroxybenzoyl-CoA (rxn00964; conditional)
2 NADPH + O2 + 2 H+ + Anthranilyl-CoA => H2O + 2 NADP + 2-Amino-5-oxo-cyclohex-1-enecarboxy-CoA (rxn02809; conditional)
NADP + 2-Hydroxy-2-hydropyrone-4,6-dicarboxylate <=> NADPH + H+ + 2-Pyrone-4,6-dicarboxylate (rxn02982; conditional)
H2O + CO2 + Phenylphosphate <=> Phosphate + 2 H+ + 4-Hydroxybenzoate (rxn03882; conditional)
Cbl + Vanillate <=> H+ + Protocatechuate + Methylcobalamin (rxn07483; conditional)
H2O + ATP + Phenol => Phosphate + AMP + 2 H+ + Phenylphosphate (rxn12009; conditional)

The pathway above is Aminobenzoate degradation.